Regulator: MBL2
Type: protein
Organism: Homo sapiens
Identifier: P11226
Protein name: Mannose-binding protein C

Targets:
1. MBL2 up-regulates the activity of MASP1 by binding. PMID 9087411
2. MBL2 up-regulates the activity of MASP2 by binding. PMID 9087411
3. MBL2 down-regulates the activity of S (Spike glycoprotein, Severe acute respiratory syndrome-related coronavirus) by binding. PMID 20573835